Pentose phosphate pathway in Escherichia coli ATCC 8739
Subsystem of iEC1349_Crooks, a genome-scale metabolic model of Escherichia coli ATCC 8739. It holds 12 reactions and 15 genes.
The model file names no subsystems; reactions are grouped by the subsystem or pathway that their identifiers have in BiGG, VMH, KEGG or MetaCyc, so a group may be only a fragment of its pathway.

1. Glucose 6-phosphate dehydrogenase, EC 1.1.1.363, 1.1.1.49
   D-Glucose 6-phosphate + Nicotinamide adenine dinucleotide phosphate <=> 6-phospho-D-glucono-1,5-lactone + H+ + Nicotinamide adenine dinucleotide phosphate - reduced  (cytosol)
   Genes: ECOLC_RS09555

2. 6-phosphogluconolactonase, EC 3.1.1.31
   6-phospho-D-glucono-1,5-lactone + H2O => 6-Phospho-D-gluconate + H+  (cytosol)
   Genes: ECOLC_RS15520

3. 6-phosphogluconate dehydratase, EC 4.2.1.12
   6-Phospho-D-gluconate => 2-Dehydro-3-deoxy-D-gluconate 6-phosphate + H2O  (cytosol)
   Genes: ECOLC_RS09560

4. 2-dehydro-3-deoxy-phosphogluconate aldolase, EC 4.1.2.14, 4.1.2.55
   2-Dehydro-3-deoxy-D-gluconate 6-phosphate => Glyceraldehyde 3-phosphate + Pyruvate  (cytosol)
   Genes: ECOLC_RS09565

5. Transaldolase, EC 2.2.1.2
   Glyceraldehyde 3-phosphate + Sedoheptulose 7-phosphate <=> D-Erythrose 4-phosphate + D-Fructose 6-phosphate  (cytosol)
   Genes: ECOLC_RS06520 or ECOLC_RS19580

6. Sedoheptulose 1,7-bisphosphate D-glyceraldehyde-3-phosphate-lyase, EC 4.1.2.13
   Sedoheptulose 1,7-bisphosphate <=> Dihydroxyacetone phosphate + D-Erythrose 4-phosphate  (cytosol)
   Genes: ECOLC_RS04185

7. Transketolase, EC 2.2.1.1
   D-Erythrose 4-phosphate + D-Xylulose 5-phosphate <=> D-Fructose 6-phosphate + Glyceraldehyde 3-phosphate  (cytosol)
   Genes: ECOLC_RS04140 or ECOLC_RS06515

8. Transketolase, EC 2.2.1.1
   Alpha-D-Ribose 5-phosphate + D-Xylulose 5-phosphate <=> Glyceraldehyde 3-phosphate + Sedoheptulose 7-phosphate  (cytosol)
   Genes: ECOLC_RS04140 or ECOLC_RS06515

9. Phosphofructokinase (s7p), EC 2.7.1.11
   ATP + Sedoheptulose 7-phosphate => ADP + H+ + Sedoheptulose 1,7-bisphosphate  (cytosol)
   Genes: ECOLC_RS22100

10. Phosphogluconate dehydrogenase, EC 1.1.1.44, 1.1.1.351
   6-Phospho-D-gluconate + Nicotinamide adenine dinucleotide phosphate => CO2 + Nicotinamide adenine dinucleotide phosphate - reduced + D-Ribulose 5-phosphate  (cytosol)
   Genes: ECOLC_RS08625

11. Ribose-5-phosphate isomerase, EC 5.3.1.6
   Alpha-D-Ribose 5-phosphate <=> D-Ribulose 5-phosphate  (cytosol)
   Genes: ECOLC_RS04240 or ECOLC_RS21170

12. Ribulose 5-phosphate 3-epimerase, EC 5.1.3.1
   D-Ribulose 5-phosphate <=> D-Xylulose 5-phosphate  (cytosol)
   Genes: Deleted [deleted] or ECOLC_RS01740